oblimersen
Homo sapiens, Comparative Toxicogenomics Database, MeSH C408162

Oblimersen results in decreased expression of protein:
- BCL2 (PMID 11095261)

Interactions in context:
- oblimersen inhibits the reaction [Simvastatin results in decreased activity of APP protein alternative form] (PMID 17241114)
- [oblimersen co-treated with Thalidomide co-treated with Dexamethasone] results in decreased expression of BCL2 mRNA (PMID 15867202)
- [oblimersen co-treated with Thalidomide co-treated with Dexamethasone] results in decreased expression of BCL2 protein (PMID 15867202)
- [Bortezomib co-treated with oblimersen co-treated with Cyclophosphamide] results in increased activity of CASP3 protein (PMID 16675587)
